A compound

Properties
- Formula: C4H6O
- Exact mass: 70.0419
- Mol weight: 70.09

Reactions
- (E,E)-Geranyllinalool + [Reduced NADPH---hemoprotein reductase] + Oxygen <=> (E,E)-4,8,12-Trimethyltrideca-1,3,7,11-tetraene + this compound + [Oxidized NADPH---hemoprotein reductase] + 2 H2O (R10562, EC 1.14.14.58, 1.14.-.-)
- Nerolidol + [Reduced NADPH---hemoprotein reductase] + Oxygen <=> (3E)-4,8-Dimethylnona-1,3,7-triene + this compound + [Oxidized NADPH---hemoprotein reductase] + 2 H2O (R11949, EC 1.14.14.59)

Classification
- Lipids > FA  Fatty acyls > FA12 Oxygenated hydrocarbons

The compound described above: But-3-en-2-one
KEGG compound C20701
Also called: But-1-en-3-one; Methyl vinyl ketone; Butenone

Cross-references
- CAS: 78-94-4
- PubChem: 172232421
- ChEBI: 48058
- LIPIDMAPS: LMFA12000018
